Ortholog: general secretion pathway protein S
KEGG ortholog K02465
Symbol: gspS

Pathways
- Bacterial secretion system (map03070)

Functional classification
- KEGG Orthology (KO) > Brite Hierarchies > Protein families: signaling and cellular processes > Secretion system
- Secretion system > Type II secretion system > General secretion pathway protein

Cross-references
- TC: 8.A.2.1

References
- Condemine G et al. Some of the out genes involved in the secretion of pectate lyases in Erwinia chrysanthemi are regulated by kdgR. Mol Microbiol 6:3199-211 (1992) PMID:1453958
